Particulate Matter (part 10 of 12)
Rattus norvegicus, Comparative Toxicogenomics Database, MeSH D052638

- [Vehicle Emissions results in increased abundance of Particulate Matter] which results in increased expression of TNF protein (PMID 24536021, 30692026)
- [Oxygen deficiency co-treated with Blood Glucose deficiency co-treated with Particulate Matter] results in increased expression of TNFRSF12A mRNA (PMID 33729688)
- [Air Pollutants results in increased abundance of Particulate Matter] which results in increased expression of TNFRSF13C mRNA (PMID 28106813)
- [Oxygen deficiency co-treated with Blood Glucose deficiency co-treated with Particulate Matter] results in decreased expression of TNFSF10 mRNA (PMID 33729688)
- [Air Pollutants results in increased abundance of Particulate Matter] which results in increased expression of TNNC1 mRNA (PMID 28106813)
- [Air Pollutants results in increased abundance of Particulate Matter] which results in increased expression of TNNT2 mRNA (PMID 28106813)
- [dan-shen root extract co-treated with Andrographis paniculata extract] inhibits the reaction [[Oxygen deficiency co-treated with Blood Glucose deficiency co-treated with Particulate Matter] results in decreased expression of TOP2A mRNA] (PMID 33729688)
- [Oxygen deficiency co-treated with Blood Glucose deficiency co-treated with Particulate Matter] results in decreased expression of TOP2A mRNA (PMID 33729688)
- [Air Pollutants results in increased abundance of Particulate Matter] which results in decreased expression of TOR3A mRNA (PMID 28106813)
- [Air Pollutants results in increased abundance of Particulate Matter] which results in increased expression of TP53 protein (PMID 34852269)
- Fenitrothion promotes the reaction [[Vehicle Emissions results in increased abundance of Particulate Matter] which results in increased expression of TP53 mRNA] (PMID 33393722)
- Plant Preparations inhibits the reaction [Fenitrothion promotes the reaction [[Vehicle Emissions results in increased abundance of Particulate Matter] which results in increased expression of TP53 mRNA]] (PMID 33393722)
- Plant Preparations inhibits the reaction [[Vehicle Emissions results in increased abundance of Particulate Matter] promotes the reaction [Fenitrothion results in increased expression of TP53 mRNA]] (PMID 33393722)
- Plant Preparations inhibits the reaction [[Vehicle Emissions results in increased abundance of Particulate Matter] which results in increased expression of TP53 mRNA] (PMID 33393722)
- [Vehicle Emissions results in increased abundance of Particulate Matter] promotes the reaction [Fenitrothion results in increased expression of TP53 mRNA] (PMID 33393722)
- [Vehicle Emissions results in increased abundance of Particulate Matter] which results in increased expression of TP53 mRNA (PMID 33393722)
- [Air Pollutants results in increased abundance of Particulate Matter] which results in decreased expression of TPBPA mRNA (PMID 28106813)
- [Air Pollutants results in increased abundance of Particulate Matter] which results in increased expression of TPBPA mRNA (PMID 28106813)
- [Particulate Matter co-treated with Ovalbumin] results in increased expression of TPM3 mRNA (PMID 19176365)
- [dan-shen root extract co-treated with Andrographis paniculata extract] inhibits the reaction [[Oxygen deficiency co-treated with Blood Glucose deficiency co-treated with Particulate Matter] results in decreased expression of TPX2 mRNA] (PMID 33729688)
- [Oxygen deficiency co-treated with Blood Glucose deficiency co-treated with Particulate Matter] results in decreased expression of TPX2 mRNA (PMID 33729688)
- [Oxygen deficiency co-treated with Blood Glucose deficiency co-treated with Particulate Matter] results in increased expression of TREM1 mRNA (PMID 33729688)
- [Oxygen deficiency co-treated with Blood Glucose deficiency co-treated with Particulate Matter] results in increased expression of TREM3 mRNA (PMID 33729688)
- [Oxygen deficiency co-treated with Blood Glucose deficiency co-treated with Particulate Matter] results in increased expression of TRIB3 mRNA (PMID 33729688)
- [Air Pollutants results in increased abundance of Particulate Matter] which results in increased expression of TRIM16 mRNA (PMID 28106813)
- [dan-shen root extract co-treated with Andrographis paniculata extract] inhibits the reaction [[Oxygen deficiency co-treated with Blood Glucose deficiency co-treated with Particulate Matter] results in decreased expression of TRIM21 mRNA] (PMID 33729688)
- [Oxygen deficiency co-treated with Blood Glucose deficiency co-treated with Particulate Matter] results in decreased expression of TRIM21 mRNA (PMID 33729688)
- [Air Pollutants results in increased abundance of Particulate Matter] which results in decreased expression of TRIM33 mRNA (PMID 33194559)
- [Oxygen deficiency co-treated with Blood Glucose deficiency co-treated with Particulate Matter] results in decreased expression of TRIM34 mRNA (PMID 33729688)
- [Air Pollutants results in increased abundance of Particulate Matter] which results in decreased expression of TRIM65 mRNA (PMID 33194559)
- [Oxygen deficiency co-treated with Blood Glucose deficiency co-treated with Particulate Matter] results in decreased expression of TRIM7 mRNA (PMID 33729688)
- [dan-shen root extract co-treated with Andrographis paniculata extract] inhibits the reaction [[Oxygen deficiency co-treated with Blood Glucose deficiency co-treated with Particulate Matter] results in decreased expression of TROAP mRNA] (PMID 33729688)
- [Oxygen deficiency co-treated with Blood Glucose deficiency co-treated with Particulate Matter] results in decreased expression of TROAP mRNA (PMID 33729688)
- [[Vehicle Emissions results in increased abundance of Air Pollutants] which results in increased abundance of Particulate Matter] which results in decreased expression of TSHB protein (PMID 35867597)
- [Oxygen deficiency co-treated with Blood Glucose deficiency co-treated with Particulate Matter] results in increased expression of TTC9 mRNA (PMID 33729688)
- [Oxygen deficiency co-treated with Blood Glucose deficiency co-treated with Particulate Matter] results in increased expression of TTLL7 mRNA (PMID 33729688)
- [Oxygen deficiency co-treated with Blood Glucose deficiency co-treated with Particulate Matter] results in increased expression of TUBB6 mRNA (PMID 33729688)
- [Oxygen deficiency co-treated with Blood Glucose deficiency co-treated with Particulate Matter] results in decreased expression of TXLNB mRNA (PMID 33729688)
- [Air Pollutants results in increased abundance of [Particulate Matter co-treated with Ozone]] which results in increased expression of TXN mRNA (PMID 36423397)
- [Oxygen deficiency co-treated with Blood Glucose deficiency co-treated with Particulate Matter] results in decreased expression of TXNDC16 mRNA (PMID 33729688)
- [Oxygen deficiency co-treated with Blood Glucose deficiency co-treated with Particulate Matter] results in increased expression of TYROBP mRNA (PMID 33729688)
- [dan-shen root extract co-treated with Andrographis paniculata extract] inhibits the reaction [[Oxygen deficiency co-treated with Blood Glucose deficiency co-treated with Particulate Matter] results in decreased expression of UBA7 mRNA] (PMID 33729688)
- [Oxygen deficiency co-treated with Blood Glucose deficiency co-treated with Particulate Matter] results in decreased expression of UBA7 mRNA (PMID 33729688)
- [Oxygen deficiency co-treated with Blood Glucose deficiency co-treated with Particulate Matter] results in increased expression of UBASH3B mRNA (PMID 33729688)
- [dan-shen root extract co-treated with Andrographis paniculata extract] inhibits the reaction [[Oxygen deficiency co-treated with Blood Glucose deficiency co-treated with Particulate Matter] results in decreased expression of UBD mRNA] (PMID 33729688)
- [Oxygen deficiency co-treated with Blood Glucose deficiency co-treated with Particulate Matter] results in decreased expression of UBD mRNA (PMID 33729688)
- [Oxygen deficiency co-treated with Blood Glucose deficiency co-treated with Particulate Matter] results in decreased expression of UBE2D2 mRNA (PMID 33729688)
- [Oxygen deficiency co-treated with Blood Glucose deficiency co-treated with Particulate Matter] results in decreased expression of UBE2F mRNA (PMID 33729688)
- [dan-shen root extract co-treated with Andrographis paniculata extract] inhibits the reaction [[Oxygen deficiency co-treated with Blood Glucose deficiency co-treated with Particulate Matter] results in decreased expression of UBE2L6 mRNA] (PMID 33729688)
- [Oxygen deficiency co-treated with Blood Glucose deficiency co-treated with Particulate Matter] results in decreased expression of UBE2L6 mRNA (PMID 33729688)
- [Oxygen deficiency co-treated with Blood Glucose deficiency co-treated with Particulate Matter] results in increased expression of UCK2 mRNA (PMID 33729688)
- Fructose promotes the reaction [[Ozone co-treated with Particulate Matter] results in decreased expression of UCP1 mRNA] (PMID 23968387)
- Fructose promotes the reaction [Particulate Matter results in decreased expression of UCP1 mRNA] (PMID 23968387)
- [Ozone co-treated with Particulate Matter] results in decreased expression of UCP1 mRNA (PMID 23968387)
- [Oxygen deficiency co-treated with Blood Glucose deficiency co-treated with Particulate Matter] results in increased expression of UGDH mRNA (PMID 33729688)
- [Air Pollutants results in increased abundance of Particulate Matter] which results in decreased expression of UPK3B mRNA (PMID 28106813)
- [Air Pollutants results in increased abundance of Particulate Matter] which results in decreased expression of UQCR11 mRNA (PMID 30807911)
- [Oxygen deficiency co-treated with Blood Glucose deficiency co-treated with Particulate Matter] results in decreased expression of URGCP mRNA (PMID 33729688)
- [dan-shen root extract co-treated with Andrographis paniculata extract] inhibits the reaction [[Oxygen deficiency co-treated with Blood Glucose deficiency co-treated with Particulate Matter] results in decreased expression of USP18 mRNA] (PMID 33729688)
- [Oxygen deficiency co-treated with Blood Glucose deficiency co-treated with Particulate Matter] results in decreased expression of USP18 mRNA (PMID 33729688)
- [Air Pollutants results in increased abundance of Particulate Matter] which results in decreased expression of USP2 mRNA (PMID 28106813)
- 4-phenylbutyric acid inhibits the reaction [[Air Pollutants results in increased abundance of Particulate Matter] which results in decreased expression of VAPB protein] (PMID 39442789)
- [Air Pollutants results in increased abundance of Particulate Matter] which results in decreased expression of VAPB protein (PMID 39442789)
- 2-chloro-5-nitrobenzanilide promotes the reaction [Particulate Matter results in increased expression of VCAM1 protein] (PMID 24192212)
- alpha-Linolenic Acid inhibits the reaction [Particulate Matter promotes the reaction [[Cholesterol, Dietary co-treated with NG-Nitroarginine Methyl Ester] results in increased expression of VCAM1 mRNA]] (PMID 29423081)
- alpha-Linolenic Acid inhibits the reaction [Particulate Matter promotes the reaction [[Cholesterol, Dietary co-treated with NG-Nitroarginine Methyl Ester] results in increased expression of VCAM1 protein]] (PMID 29423081)
- hydroxysafflor yellow A inhibits the reaction [2-chloro-5-nitrobenzanilide promotes the reaction [Particulate Matter results in increased expression of VCAM1 protein]] (PMID 24192212)
- hydroxysafflor yellow A inhibits the reaction [Particulate Matter results in increased expression of VCAM1 protein] (PMID 24192212)
- Particulate Matter inhibits the reaction [alpha-Linolenic Acid inhibits the reaction [[Cholesterol, Dietary co-treated with NG-Nitroarginine Methyl Ester] results in increased expression of VCAM1 protein]] (PMID 29423081)
- Particulate Matter promotes the reaction [[Cholesterol, Dietary co-treated with NG-Nitroarginine Methyl Ester] results in increased expression of VCAM1 mRNA] (PMID 29423081)
- Particulate Matter promotes the reaction [[Cholesterol, Dietary co-treated with NG-Nitroarginine Methyl Ester] results in increased expression of VCAM1 protein] (PMID 29423081)
- [Oxygen deficiency co-treated with Blood Glucose deficiency co-treated with Particulate Matter] results in increased expression of VCAN mRNA (PMID 33729688)
- 4-phenylbutyric acid inhibits the reaction [[Air Pollutants results in increased abundance of Particulate Matter] which results in decreased expression of VDAC1 protein] (PMID 39442789)
- [Air Pollutants results in increased abundance of Particulate Matter] which results in decreased expression of VDAC1 protein (PMID 39442789)
- [Air Pollutants results in increased abundance of Particulate Matter] which results in decreased expression of VDR mRNA (PMID 28106813)
- [Smoke results in increased abundance of Particulate Matter] which results in increased expression of VEGFA protein (PMID 38750704)
- tin mesoporphyrin promotes the reaction [Particulate Matter results in increased expression of VEGFA protein] (PMID 37563788)
- [Particulate Matter co-treated with Ovalbumin] results in increased expression of VEGFC mRNA (PMID 19176365)
- [Air Pollutants results in increased abundance of Particulate Matter] which results in decreased expression of VIL1 mRNA (PMID 28106813)
- [[Dietary Fats co-treated with Cholecalciferol] affects the susceptibility to Particulate Matter] which affects the expression of VIM mRNA (PMID 39671242)
- [[Dietary Fats co-treated with Cholecalciferol] affects the susceptibility to Particulate Matter] which affects the expression of VIM protein (PMID 39671242)
- Poly G inhibits the reaction [Particulate Matter results in increased expression of VIM mRNA] (PMID 30391304)
- Poly G inhibits the reaction [Particulate Matter results in increased expression of VIM protein] (PMID 30391304)
- [Oxygen deficiency co-treated with Blood Glucose deficiency co-treated with Particulate Matter] results in decreased expression of VIPR2 mRNA (PMID 33729688)
- [Air Pollutants results in increased abundance of Particulate Matter] which results in increased expression of VOM2R52 mRNA (PMID 28106813)
- [Air Pollutants results in increased abundance of Particulate Matter] which results in decreased expression of VSIG4 mRNA (PMID 28106813)
- [Oxygen deficiency co-treated with Blood Glucose deficiency co-treated with Particulate Matter] results in increased expression of VSIR mRNA (PMID 33729688)
- [Air Pollutants results in increased abundance of Particulate Matter] which results in increased expression of VSX1 mRNA (PMID 28106813)
- [Air Pollutants results in increased abundance of Particulate Matter] which results in increased expression of VWA5B1 mRNA (PMID 28106813)
- [Air Pollutants results in increased abundance of Particulate Matter] which results in decreased expression of WASHC5 mRNA (PMID 28106813)
- [Air Pollutants results in increased abundance of Particulate Matter] which results in decreased expression of WFIKKN1 mRNA (PMID 28106813)
- [Air Pollutants results in increased abundance of Particulate Matter] which results in decreased expression of WFS1 mRNA (PMID 28106813)
- [Oxygen deficiency co-treated with Blood Glucose deficiency co-treated with Particulate Matter] results in increased expression of WSB1 mRNA (PMID 33729688)
- [Air Pollutants results in increased abundance of Particulate Matter] which results in decreased expression of WWC3 mRNA (PMID 28106813)
- [dan-shen root extract co-treated with Andrographis paniculata extract] inhibits the reaction [[Oxygen deficiency co-treated with Blood Glucose deficiency co-treated with Particulate Matter] results in decreased expression of XAF1 mRNA] (PMID 33729688)
- [Oxygen deficiency co-treated with Blood Glucose deficiency co-treated with Particulate Matter] results in decreased expression of XAF1 mRNA (PMID 33729688)
- [Oxygen deficiency co-treated with Blood Glucose deficiency co-treated with Particulate Matter] results in increased expression of XIRP1 mRNA (PMID 33729688)
- [Air Pollutants results in increased abundance of Particulate Matter] which results in increased expression of XIRP2 mRNA (PMID 28106813)
- [Oxygen deficiency co-treated with Blood Glucose deficiency co-treated with Particulate Matter] results in increased expression of XIRP2 mRNA (PMID 33729688)
- [Air Pollutants results in increased abundance of [Particulate Matter co-treated with Ozone]] which results in increased expression of XPA mRNA (PMID 36423397)
- [Air Pollutants results in increased abundance of [Particulate Matter co-treated with Ozone]] which results in decreased expression of XPC mRNA (PMID 36423397)
- [Air Pollutants co-treated with Particulate Matter deficiency] results in decreased phosphorylation of YAP1 protein (PMID 34852269)
- [Air Pollutants results in increased abundance of Particulate Matter] which results in decreased phosphorylation of YAP1 protein (PMID 34852269)
- [Air Pollutants results in increased abundance of Particulate Matter] which results in increased expression of YIPF4 mRNA (PMID 28106813)
- [dan-shen root extract co-treated with Andrographis paniculata extract] inhibits the reaction [[Oxygen deficiency co-treated with Blood Glucose deficiency co-treated with Particulate Matter] results in decreased expression of ZBP1 mRNA] (PMID 33729688)
- [Oxygen deficiency co-treated with Blood Glucose deficiency co-treated with Particulate Matter] results in decreased expression of ZBP1 mRNA (PMID 33729688)
- [Air Pollutants results in increased abundance of Particulate Matter] which results in decreased expression of ZBTB16 mRNA (PMID 28106813)
- [Air Pollutants results in increased abundance of Particulate Matter] which results in decreased expression of ZBTB33 mRNA (PMID 28106813)
- [Air Pollutants results in increased abundance of Particulate Matter] which results in decreased expression of ZBTB41 mRNA (PMID 28106813)
- [Ovalbumin affects the susceptibility to Particulate Matter] which results in decreased expression of ZBTB48 mRNA (PMID 19176365)
- [Air Pollutants results in increased abundance of Particulate Matter] which results in decreased expression of ZBTB6 mRNA (PMID 28106813)
- [Oxygen deficiency co-treated with Blood Glucose deficiency co-treated with Particulate Matter] results in increased expression of ZCWPW1L1 mRNA (PMID 33729688)
- [Oxygen deficiency co-treated with Blood Glucose deficiency co-treated with Particulate Matter] results in increased expression of ZFAND2A mRNA (PMID 33729688)
- [Oxygen deficiency co-treated with Blood Glucose deficiency co-treated with Particulate Matter] results in increased expression of ZFP317 mRNA (PMID 33729688)
- [Oxygen deficiency co-treated with Blood Glucose deficiency co-treated with Particulate Matter] results in increased expression of ZFP709L1 mRNA (PMID 33729688)
- [Air Pollutants results in increased abundance of Particulate Matter] which results in increased expression of ZFP758 mRNA (PMID 28106813)
- [Oxygen deficiency co-treated with Blood Glucose deficiency co-treated with Particulate Matter] results in decreased expression of ZKSCAN1 mRNA (PMID 33729688)
- [dan-shen root extract co-treated with Andrographis paniculata extract] inhibits the reaction [[Oxygen deficiency co-treated with Blood Glucose deficiency co-treated with Particulate Matter] results in decreased expression of ZNFX1 mRNA] (PMID 33729688)
- [Oxygen deficiency co-treated with Blood Glucose deficiency co-treated with Particulate Matter] results in decreased expression of ZNFX1 mRNA (PMID 33729688)
- [Oxygen deficiency co-treated with Blood Glucose deficiency co-treated with Particulate Matter] results in increased expression of ZNRF2 mRNA (PMID 33729688)
- [Air Pollutants results in increased abundance of Particulate Matter] which results in increased expression of ZPBP2 mRNA (PMID 28106813)

Effects on cell and tissue processes:
- diphenyldiselenide inhibits the reaction [[Vehicle Emissions results in increased abundance of Particulate Matter] which results in increased acetylcholinesterase activity], in Brain (PMID 36174737)
- [Vehicle Emissions results in increased abundance of Particulate Matter] which results in increased acetylcholinesterase activity, in Brain (PMID 36174737)
- Particulate Matter results in decreased actin filament bundle, in Blood-Testis Barrier (PMID 29673083)
- [Vehicle Emissions results in increased abundance of Particulate Matter] which affects amyloid-beta metabolic process, in Cerebral Cortex (PMID 33971107)
- [[Vehicle Emissions results in increased abundance of Particulate Matter] which affects amyloid-beta metabolic process] which results in increased abundance of amyloid beta-protein (1-42), in Cerebral Cortex (PMID 33971107)
- [Air Pollutants results in increased abundance of Particulate Matter] which affects apoptotic chromosome condensation, in CA3 Region, Hippocampal (PMID 39442789)
- [Air Pollutants results in increased abundance of Particulate Matter] which affects apoptotic chromosome condensation, in CA1 Region, Hippocampal (PMID 39442789)
- [Air Pollutants results in increased abundance of Particulate Matter] which affects apoptotic chromosome condensation, in Dentate Gyrus (PMID 39442789)
- 2-(2-amino-3-methoxyphenyl)-4H-1-benzopyran-4-one promotes the reaction [Particulate Matter results in increased apoptotic process], in Heart, Cell Line (PMID 26472149)
- CAT protein inhibits the reaction [Particulate Matter results in increased apoptotic process], in Heart, Cell Line (PMID 26472149)
- [Particulate Matter co-treated with Homocysteine] results in increased apoptotic process, in Myocardium (PMID 27203204)
- Particulate Matter results in increased apoptotic process, in Liver (PMID 12919963)
- Particulate Matter results in increased apoptotic process, in Ovary (PMID 25407529)
- Particulate Matter results in increased apoptotic process, in Testis (PMID 25407529)
- Particulate Matter results in increased apoptotic process, in Heart, Cell Line (PMID 26472149)
- Particulate Matter results in increased apoptotic process, in Heart (PMID 30986742)
- SB 239063 inhibits the reaction [Particulate Matter results in increased apoptotic process], in Heart, Cell Line (PMID 26472149)
- Particulate Matter affects artery smooth muscle contraction, in Arteries (PMID 26496744)
- U 0126 inhibits the reaction [Particulate Matter affects artery smooth muscle contraction], in Arteries (PMID 26496744)
- [Air Pollutants results in increased abundance of Particulate Matter] which results in decreased ATP biosynthetic process, in Lung (PMID 30807911)
- Particulate Matter results in increased blood coagulation, fibrin clot formation, in Lung, Arterioles (PMID 30711591)
- Particulate Matter results in increased blood coagulation, fibrin clot formation, in Pulmonary Alveoli (PMID 30711591)
- 2-chloro-5-nitrobenzanilide promotes the reaction [Particulate Matter results in decreased cAMP biosynthetic process], in Blood Platelets (PMID 24192212)
- hydroxysafflor yellow A inhibits the reaction [2-chloro-5-nitrobenzanilide promotes the reaction [Particulate Matter results in decreased cAMP biosynthetic process]], in Blood Platelets (PMID 24192212)
- hydroxysafflor yellow A inhibits the reaction [Particulate Matter results in decreased cAMP biosynthetic process], in Blood Platelets (PMID 24192212)
- Particulate Matter results in decreased cAMP biosynthetic process, in Blood Platelets (PMID 24192212)
- Particulate Matter affects cardiac muscle contraction, in Heart (PMID 23887904)
- 2-(2-amino-3-methoxyphenyl)-4H-1-benzopyran-4-one inhibits the reaction [Particulate Matter results in increased cell population proliferation], in Muscle, Smooth, Vascular, Cells, Cultured (PMID 17645304)
- Acetylcysteine inhibits the reaction [Particulate Matter analog results in decreased cell population proliferation], in Heart, Microvessels, Endothelial Cells, Cells, Cultured (PMID 12699905)
- Acetylcysteine inhibits the reaction [Particulate Matter results in increased cell population proliferation], in Muscle, Smooth, Vascular, Cells, Cultured (PMID 17645304)
- [Air Pollutants results in increased abundance of Particulate Matter] which results in increased cell population proliferation, in Bronchi, Myocytes, Smooth Muscle (PMID 39019094)
- N-(2-cyclohexyloxy-4-nitrophenyl)methanesulfonamide inhibits the reaction [Particulate Matter results in increased cell population proliferation], in Muscle, Smooth, Vascular, Cells, Cultured (PMID 17645304)
- Particulate Matter analog results in decreased cell population proliferation, in Heart, Microvessels, Endothelial Cells, Cells, Cultured (PMID 12699905)
- Particulate Matter results in decreased cell population proliferation, in Dopaminergic Neurons, Cells, Cultured (PMID 15319363)
- Particulate Matter results in increased cell population proliferation, in Muscle, Smooth, Vascular, Cells, Cultured (PMID 17645304)
- prolinedithiocarbamate inhibits the reaction [Particulate Matter results in increased cell population proliferation], in Muscle, Smooth, Vascular, Cells, Cultured (PMID 17645304)
- U 0126 inhibits the reaction [[Air Pollutants results in increased abundance of Particulate Matter] which results in increased cell population proliferation], in Bronchi, Myocytes, Smooth Muscle (PMID 39019094)
- U 0126 inhibits the reaction [Particulate Matter results in increased cell population proliferation], in Bronchi, Myocytes, Smooth Muscle (PMID 39019094)
- dorsomorphin promotes the reaction [[Air Pollutants results in increased abundance of Particulate Matter] which results in decreased cellular metabolic process], in Myocardium, Cell Line (PMID 29753072)
- Particulate Matter results in decreased cellular metabolic process, in Neuroglia, Cell Line, Tumor (PMID 32450181)
- Particulate Matter results in decreased cellular metabolic process, in PC12 Cells (PMID 33823232)
- [Vehicle Emissions results in increased abundance of Particulate Matter] which results in decreased cellular metabolic process, in Prefrontal Cortex, Neuroglia, Cells, Cultured (PMID 33008094)
- Fenitrothion promotes the reaction [[Vehicle Emissions results in increased abundance of Particulate Matter] which results in increased cellular response to DNA damage stimulus], in Fetus, Kidney (PMID 33393722)
- Particulate Matter results in increased cellular response to DNA damage stimulus, in Colon, Epithelial Cells (PMID 17764705)
- Particulate Matter results in increased cellular response to DNA damage stimulus, in Liver (PMID 12865046, 12919963, 17764705)
- Particulate Matter results in increased cellular response to DNA damage stimulus, in Lung (PMID 10426809, 10753200, 12865046)
- Particulate Matter results in increased cellular response to DNA damage stimulus, in Colon (PMID 12919963, 12937889)
- Particulate Matter results in increased cellular response to DNA damage stimulus, in Nasal Cavity (PMID 12865046)
- Plant Preparations inhibits the reaction [Fenitrothion promotes the reaction [[Vehicle Emissions results in increased abundance of Particulate Matter] which results in increased cellular response to DNA damage stimulus]], in Fetus, Kidney (PMID 33393722)
- Plant Preparations inhibits the reaction [[Vehicle Emissions results in increased abundance of Particulate Matter] promotes the reaction [Fenitrothion results in increased cellular response to DNA damage stimulus]], in Fetus, Kidney (PMID 33393722)
- Plant Preparations inhibits the reaction [[Vehicle Emissions results in increased abundance of Particulate Matter] which results in increased cellular response to DNA damage stimulus], in Fetus, Kidney (PMID 33393722)
- [Vehicle Emissions results in increased abundance of Particulate Matter] promotes the reaction [Fenitrothion results in increased cellular response to DNA damage stimulus], in Fetus, Kidney (PMID 33393722)
- [Vehicle Emissions results in increased abundance of Particulate Matter] which results in increased cellular response to DNA damage stimulus, in Fetus, Kidney (PMID 33393722)
- Particulate Matter affects cellular response to unfolded protein, in Neostriatum (PMID 23892126)
- Particulate Matter promotes the reaction [[Cholesterol, Dietary co-treated with NG-Nitroarginine Methyl Ester] results in decreased cholesterol homeostasis], in Blood (PMID 29423081)
- Particulate Matter promotes the reaction [[[Cholesterol, Dietary co-treated with NG-Nitroarginine Methyl Ester] results in decreased cholesterol homeostasis] which results in increased abundance of Cholesterol], in Blood (PMID 29423081)
- [Air Pollutants results in increased abundance of [Particulate Matter co-treated with Ozone]] which affects cholesterol metabolic process, in Serum (PMID 36423397)
- [[Air Pollutants results in increased abundance of [Particulate Matter co-treated with Ozone]] which affects cholesterol metabolic process] which results in increased abundance of Cholesterol, in Serum (PMID 36423397)
- [Cholecalciferol co-treated with Dietary Fats co-treated with Particulate Matter] affects cholesterol metabolic process, in Serum (PMID 36603807)
- [[Cholecalciferol co-treated with Dietary Fats co-treated with Particulate Matter] affects cholesterol metabolic process] which results in increased abundance of Cholesterol, in Serum (PMID 36603807)
- Particulate Matter affects cholesterol metabolic process, in Serum (PMID 36603807)
- [Particulate Matter affects cholesterol metabolic process] which results in increased abundance of Cholesterol, in Serum (PMID 36603807)
- [Vehicle Emissions results in increased abundance of Particulate Matter] which affects cognition (PMID 33971107)
